Slc6a12+Gad2
Organism: Mus musculus

Receptors in cell-cell communication lists:
- Gabbr1 (Gamma-aminobutyric acid type B receptor subunit 1): listed by CellChatDB v2; GABA-B signalling; non-protein signaling; PMID 32871173, 30541966
- Gabbr2 (Gamma-aminobutyric acid type B receptor subunit 2): listed by CellChatDB v2; GABA-B signalling; non-protein signaling; PMID 32871173, 30541966
- Gabra1+Gabrb2: listed by CellChatDB v2; GABA-A signalling; non-protein signaling; PMID 34417930, 23038269
- Gabra1+Gabrb2+Gabrd: listed by CellChatDB v2; GABA-A signalling; non-protein signaling; PMID 34417930, 23038269
- Gabra1+Gabrb2+Gabrg2: listed by CellChatDB v2; GABA-A signalling; non-protein signaling; PMID 34417930, 23038269
- Gabra1+Gabrb3: listed by CellChatDB v2; GABA-A signalling; non-protein signaling; PMID 34417930, 23038269
- Gabra1+Gabrb3+Gabrg2: listed by CellChatDB v2; GABA-A signalling; non-protein signaling; PMID 34417930, 23038269
- Gabra2+Gabrb3+Gabrg2: listed by CellChatDB v2; GABA-A signalling; non-protein signaling; PMID 34417930, 23038269
- Gabra3+Gabrb3+Gabre: listed by CellChatDB v2; GABA-A signalling; non-protein signaling; PMID 34417930, 23038269
- Gabra3+Gabrb3+Gabrg2: listed by CellChatDB v2; GABA-A signalling; non-protein signaling; PMID 34417930, 23038269
- Gabra3+Gabrb3+Gabrq: listed by CellChatDB v2; GABA-A signalling; non-protein signaling; PMID 34417930, 23038269
- Gabra4+Gabrb2+Gabrd: listed by CellChatDB v2; GABA-A signalling; non-protein signaling; PMID 34417930, 23038269
- Gabra4+Gabrb3+Gabrd: listed by CellChatDB v2; GABA-A signalling; non-protein signaling; PMID 34417930, 23038269
- Gabra4+Gabrb3+Gabrg2: listed by CellChatDB v2; GABA-A signalling; non-protein signaling; PMID 34417930, 23038269
- Gabra5+Gabrb3+Gabrg2: listed by CellChatDB v2; GABA-A signalling; non-protein signaling; PMID 34417930, 23038269
- Gabra6+Gabrb3+Gabrd: listed by CellChatDB v2; GABA-A signalling; non-protein signaling; PMID 34417930, 23038269
- Gabra6+Gabrb3+Gabrg2: listed by CellChatDB v2; GABA-A signalling; non-protein signaling; PMID 34417930, 23038269